# XylR regulon

Organism: Bifidobacterium adolescentis ATCC 15703
Source: RegPrecise 3
Regulator type: Transcription factor
Size: 3 genes in 3 operons
Method: comparative genomics reconstruction; positions are relative to the first gene's start codon

Regulated operons:
Operon xylA
  Sites: TATAGTTTAACGAATTGACAAAC at -117 (score 5); CTTAGGTAATTCAATTTATTATG at -95 (score 4.9)
  xylA (BAD_0422): Xylose isomerase (EC 5.3.1.5)
Operon xylB
  Site: TATAGTTTATTCATCTAACTATT at -71 (score 5.9)
  xylB (BAD_0432): Xylulose kinase (EC 2.7.1.17)
Operon xylR
  Site: AATAGTTAGATGAATAAACTATA at -121 (score 5.9)
  xylR (BAD_0433): Xylose repressor XylR, ROK family

Biological process: Xylose utilization
Effector: Xylose
Regulator family: ROK
Regulator locus tag: BAD_0433
Regulog: XylR - Bifidobacteriaceae
